Curated chemical-gene interactions, Comparative Toxicogenomics Database
Organism: Gallus gallus

Effects on cell and tissue processes:
- alpha-Tocopherol inhibits the reaction [the compound affects embryo development], in Embryo, Nonmammalian (PMID 31530885)
- AM 251 inhibits the reaction [the compound affects embryo development], in Embryo, Nonmammalian (PMID 31530885)
- the compound affects embryo development, in Embryo, Nonmammalian (PMID 31530885)

Compound: HU 211 (MeSH C062018)
